Leucine degradation in Homo sapiens
Subsystem of Bordbar2011_TissueSpecific-Myocyte_MetablicNetwork (BioModels MODEL1111070002), a genome-scale metabolic model of Homo sapiens. It holds 8 reactions and 16 genes.

- 2-Oxoglutarate + L-Leucine <=> 4-Methyl-2-oxopentanoate + L-Glutamate in the cytoplasm. leucine transaminase (EC 2.6.1.42, 2.6.1.6, 2.6.1.67), encoded by NM_005504.4.
- 2-Oxoglutarate + L-Leucine <=> 4-Methyl-2-oxopentanoate + L-Glutamate in the mitochondrion. leucine transaminase, mitochondrial (EC 2.6.1.42, 2.6.1.6, 2.6.1.67), encoded by NM_001190.2.
- 4-Methyl-2-oxopentanoate + CoA + NAD+ => CO2 + Isovaleryl-CoA + NADH in the mitochondrion. 3-Methyl-2-oxobutanoate dehydrogenase, mitochondrial, encoded by ((NM_000056.2 and NM_000709.2) and NM_001918.1 and NM_000108.3) or ((NM_000709.2 and NM_183050.1) and NM_001918.1 and NM_000108.3).
- FAD + Isovaleryl-CoA <=> 3-Methylbut-2-enoyl-CoA + FADH2 in the mitochondrion. acyl-CoA dehydrogenase, mitochondrial, encoded by NM_001609.2.
- 3-Methylbut-2-enoyl-CoA + ATP + Bicarbonate => 3-Methylglutaconyl-CoA + ADP + H+ + Phosphate in the mitochondrion. methylcrotonoyl-CoA carboxylase, mitochondrial, encoded by NM_020166.2 and NM_022132.3.
- 3-Methylglutaconyl-CoA + H2O <=> Hydroxymethylglutaryl-CoA in the mitochondrion. methylglutaconyl-CoA hydratase, encoded by NM_001698.1.
- Hydroxymethylglutaryl-CoA => Acetoacetate + Acetyl-CoA in the mitochondrion. hydroxymethylglutaryl-CoA lyase, mitochondrial (EC 4.1.3.4), encoded by NM_000191.2 or NM_001042406.1 or NM_019036.1.
- Acetoacetate + Succinyl-CoA <=> Acetoacetyl-CoA + Succinate in the mitochondrion. 3-oxoacid CoA-transferase, encoded by NM_022120.1 or NM_000436.2.

Genes: NM_001609.2, NM_000191.2, NM_001042406.1, NM_019036.1, NM_005504.4, NM_001190.2, NM_020166.2, NM_022132.3, NM_001698.1, NM_000056.2, NM_000709.2, NM_001918.1, NM_000108.3, NM_183050.1, NM_022120.1, NM_000436.2